Vitamin B6 metabolism in Streptomyces coelicolor A3(2)
Subsystem of Sco-GEM, a genome-scale metabolic model of Streptomyces coelicolor A3(2). It holds 1 reaction and 5 genes.
The model file names no subsystems; reactions are grouped by the subsystem or pathway that their identifiers have in BiGG, VMH, KEGG or MetaCyc, so a group may be only a fragment of its pathway.

- NADP+ + Pyridoxine <-> H+ + NADPH + Pyridoxal in the cytoplasm. pyridoxal reductase;pyridoxine 4-dehydrogenase/pyridoxal reductase (EC 1.1.1.65), encoded by G_SCO7264 or G_SCO0299 or G_SCO0429 or G_SCO3730 or G_SCO7654.